# T-box(Tyr) regulon

Organism: Lactobacillus rhamnosus GG
Source: RegPrecise 3
Regulator type: RNA regulatory element
Size: 1 genes in 1 operons
Method: comparative genomics reconstruction; positions are relative to the first gene's start codon

Regulated operons:
Operon tyrS
  Element: TATAAAATTTACCAG... at -294 (score 74.2)
  tyrS (LGG_02017): Tyrosyl-tRNA synthetase (EC 6.1.1.1) ## cluster 1

Biological process: Amino acid metabolism
Effector: Tyr-tRNA
Regulator family: RF00230
Regulog: T-box(Tyr) - Lactobacillaceae
